MNXR170815: reaction in the MetaNetX namespace

Reaction: NADH + 3 H(+) + (E)-2-((N-methylformamido) methylene)succinate = (Z)-2-((N-methylformamido)methylene)-5-hydroxybutanolactone + NAD(+) + H2O
Mass and charge balanced.
Compounds:
- NADH (MNXM10; chebi:57945), C21H27N7O14P2, charge -2, SMILES NC(=O)C1=CN([C@@H]2O[C@H](COP(=O)([O-])OP(=O)([O-])OC[C@H]3O[C@@H](N4C=NC5=C4N=CN=C5N)[C@H](O)[C@@H]3O)[C@@H](O)[C@H]2O)C=CC1
- H(+) (MNXM1; mnx:PROTON), H, charge 1, SMILES [H+]
- (E)-2-((N-methylformamido) methylene)succinate (MNXM746447; chebi:141414), C7H7NO5, charge -2, SMILES CN(C=O)/C=C(\CC(=O)[O-])C(=O)[O-]
- (Z)-2-((N-methylformamido)methylene)-5-hydroxybutanolactone (MNXM746446; chebi:141413), C7H9NO4, charge 0, SMILES CN(C=O)/C=C1/C[C@H](O)OC1=O
- NAD(+) (MNXM8; chebi:57540), C21H26N7O14P2, charge -1, SMILES NC(=O)C1=CC=C[N+]([C@@H]2O[C@H](COP(=O)([O-])OP(=O)([O-])OC[C@H]3O[C@@H](N4C=NC5=C4N=CN=C5N)[C@H](O)[C@@H]3O)[C@@H](O)[C@H]2O)=C1
- H2O (WATER; mnx:WATER), H2O, charge 0, SMILES [H]O[H]

The same reaction in each source database:
- Rhea 56912: (Z)-2-((N-methylformamido)methylene)-5-hydroxybutanolactone + NAD(+) + H2O = (E)-2-((N-methylformamido) methylene)succinate + NADH + 3 H(+)
